Biotransformation rule bt0339: N-aliphatic-s-triazine -> Amino-s-triazine (EAWAG-BBD)

Aerobic Likelihood: Neutral
EAWAG-BBD Reaction(s):
- Atrazine (CCNc1nc(Cl)nc(NC(C)C)n1) + 1/2O2 => Deethylatrazine (CC(C)Nc1nc(N)nc(Cl)n1); catalysed by atrazine monooxygenase (EC 1.14.15.-); reference: Nagy I, Compernolle F, Ghys K, Vanderleyden J, De Mot R. Appl Environ Microbiol (1995) 61(5): 2056-60.
- Atrazine (CCNc1nc(Cl)nc(NC(C)C)n1) + 1/2O2 => Deisopropylatrazine (CCNc1nc(N)nc(Cl)n1) + CH3C(O)CH3; catalysed by atrazine monooxygenase (EC 1.14.15.-); reference: Nagy I, Compernolle F, Ghys K, Vanderleyden J, De Mot R. Appl Environ Microbiol (1995) 61(5): 2056-60.
- Deethylatrazine (CC(C)Nc1nc(N)nc(Cl)n1) + 1/2O2 => Deisopropyldeethylatrazine (Nc1nc(N)nc(Cl)n1) + CH3COCH3; catalysed by deethylatrazine monooxygenase (EC 1.14.15.-); reference: Giardi, M. T., Giardina, M. C., & Filacchioni, G. (1985). Chemical and Biological Degradation of Primary Metabolites of Atrazine by a Norcadia Strain. Agricultural and Biological Chemistry, 49, 1551-1558.
Enzymes whose known reactions match this rule in silico (enviLink): deethylatrazine monooxygenase (EC 1.14.15.-).